MNXR206317: reaction in the MetaNetX namespace

Reaction: [3-[2-Aminoethoxy(hydroxy)phosphoryl]oxy-2-hydroxypropyl] octadeca-9,12-dienoate [side 1] + H(+) [side 2] + ADP [side 2] + phosphate [side 2] = [3-[2-Aminoethoxy(hydroxy)phosphoryl]oxy-2-hydroxypropyl] octadeca-9,12-dienoate [side 2] + ATP [side 2] + H2O [side 2]
Mass and charge balanced. Transport between compartments.

The same reaction in each source database:
- VMH PELINL_HSABCt: Water [cytosol] + ATP [cytosol] + 1-Linoleoylglycerophosphoethanolamine (Delta 9,12) [cytosol] => h [cytosol] + ADP [cytosol] + hydrogenphosphate [cytosol] + 1-Linoleoylglycerophosphoethanolamine (Delta 9,12) [extracellular]
